A drug

Properties
* Formula: C6H10Cl2N2Pt
* Exact mass: 374.9869
* Mol weight: 376.14

Efficacy
* Antineoplastic, Cell growth inhibitor

Targets
* DNA

Class
* Antineoplastic
* DG01679  Platinum compound

Name of this drug: Picoplatin (INN/USAN/BAN)
KEGG drug D08968

Classification
* Drug groups > Antineoplastic > DG01679  Platinum compound

Comment
* Platinum compound
* DNA alkylator

Cross-references
* CAS: 181630-15-9
* PubChem: 96025651
